Pathway figure: A) Schematic representation of antipsychotic (APS) action on G-protein (Gprot) and Beta-arrestin (Barr) signaling pathways and its effect on catalepsy and psychosis
Paper: Integrated approaches to understanding antipsychotic drug action at GPCRs. Nikhil M. Urs, et al. Curr Opin Cell Biol. ;27:56-62. PMC5702556, F1

Caption: A) Schematic representation of antipsychotic (APS) action on G-protein (Gprot) and β-arrestin (βarr) signaling pathways and its effect on catalepsy and psychosis. Activation; inhibition/antagonist; partial agonist. Haloperidol (HAL) and aripiprazole (ARI) are used as representative typical and atypical APS, respectively. HAL and ARI act on D2 dopamine (D2R) and 5-HT2A serotonin receptors. Unlike HAL, ARI is a partial agonist at the D2-Gprot pathway and at 5-HT1A receptors, which might explain its non-cataleptic properties. Moreover, antagonist activity at the D2-βarr pathway and at 5-HT2A receptors might be largely responsible for reducing psychosis.B) Schematic representation of the various integrated approaches used to decipher antipsychotic action including novel techniques in development.
